Ligand: neurotrophin 5 (NTF5)
Organism: Homo sapiens

Receptors in cell-cell communication lists:
- NTRK 1/2 / NGFR: listed by Kirouac 2010